APTX (aprataxin)
Signalling relations curated in SPIKE. Organism: Homo sapiens.

Member of: APTX-XRCC1-LIG3 (complex); APTX-XRCC4-LIG4 (complex)
Upstream: PARP1 activates (+) APTX by physical interaction [Harris 2009, PMID 19643912]
Downstream: APTX activates (+) the regulation of End of the repair process by SSB, acting on SSB [Ahel 2006, PMID 16964241]
Interacts with: XRCC4 (IP) [PMID 15380105, 16713569, 19442253]; XRCC1 (IP) [PMID 15367657, 15555565, 16713569]; CNTROB (Y2H) [PMID 16713569, 17145710]; ZNF639 (IP) [PMID 16713569]; PICK1 (IP) [PMID 16713569]; MBP (IP) [PMID 16713569]; PHGDH (IP) [PMID 16713569]; TSPYL2 (IP) [PMID 16713569]; CALCOCO1 (IP) [PMID 16713569]; SYT17 (Y2H) [PMID 16713569, 17145710]; TRIM37 (IP) [PMID 16713569]; CEP350 (Y2H) [PMID 16713569, 17145710]; MAPKBP1 (Y2H) [PMID 16713569, 17145710]; CDAN1 (Y2H) [PMID 16713569]; PARP1 (IP) [PMID 15044383, 15555565, 16713569]; HIVEP1 (IP) [PMID 16713569]